TTI1 (SGD:S000001516)
GO-CAM causal activity model. Organism: Saccharomyces cerevisiae S288C.

Annotated activities:
- TTI1 has no recorded biological process [GO_REF:0000015]
- TTI1 has no recorded molecular function [GO_REF:0000015]
Other statements:
- TTI1 (located in cytoplasm) [PMID 14562095]
- TTI1 (located in mitochondrion) [PMID 16823961]